FAD2, omega-6 fatty acid desaturase (Arabidopsis thaliana)
==========================================================

Lipid-related gene in the LIPID MAPS Proteome Database (LMP010710). Gene ID 820387. UniProt P46313.

Synonyms: DELTA-12 DESATURASE; FAD2; fatty acid desaturase 2
Alternate names: omega-6 fatty acid desaturase
EC Number: 1.14.19.-
Summary: Major enzyme responsible for the synthesis of 18:2 fatty acids in the endoplasmic reticulum. Contains His-rich motifs, which contribute to the interaction with the electron donor cytochrome b5. Mutations in this gene suppress the low temperature-induced phenotype of Arabidopsis tocopherol-deficient mutant vte2.
Function: ER (microsomal) omega-6 fatty acid desaturase introduces the second double bond in the biosynthesis of 18:3 fatty acids, important constituents of plant membranes. It is thought to use cytochrome b5 as an electron donor and to act on fatty acids esterified to phosphatidylcholine and, possibly, other phospholipids.
Pathway: Lipid metabolism; polyunsaturated fatty acid biosynthesis.
Similarity: Belongs to the fatty acid desaturase family. {ECO:0000305}.
Subcellular Location: Endoplasmic reticulum membrane; Multi-pass membrane protein.
KEGG pathways: Biosynthesis of unsaturated fatty acids; Fatty acid metabolism
BioCyc pathways: phospholipid desaturation
GO function: omega-6 fatty acid desaturase activity (IDA); oxidoreductase activity, acting on paired donors, with oxidation of a pair of donors resulting in the reduction of molecular oxygen to two molecules of water (IEA)
GO process: unsaturated fatty acid biosynthetic process (IEA)
GO component: endoplasmic reticulum (IEA); integral component of membrane (IEA)
Domains: Fatty acid desaturase, type 1; Protein of unknown function DUF3474